SGC1(A2-B2) (Soluble guanylyl cyclase (alpha2-beta2) NO receptor)
Signalling relations curated in SPIKE. Organism: Homo sapiens.
NO receptor

Complex with members: GUCY1A2, GUCY1B2
Upstream: NO activates (+) SGC1(A2-B2) by physical interaction, acting on GUCY1A2 [Roy 2006, PMID 16882726]
Downstream: SGC1(A2-B2) activates (+) cGMP [Zabel 1998, PMID 9742212]